MNXR158190: Transport of HisCysCys, Extracellular

Reaction: PMF [side 1] + Histidyl-Cystyl-Cysteine [side 1] = PMF [side 2] + Histidyl-Cystyl-Cysteine [side 2]
Mass and charge balanced. Transport between compartments.

The same reaction in each source database:
- BiGG HISCYSCYSt (Transport of HisCysCys, Extracellular): H+ [cytosol] + Histidyl-Cystyl-Cysteine [cytosol] = H+ [extracellular] + Histidyl-Cystyl-Cysteine [extracellular]
- VMH HISCYSCYSt: h [extracellular] + Histidyl-Cystyl-Cysteine [extracellular] => h [cytosol] + Histidyl-Cystyl-Cysteine [cytosol]
